Organism: Mus musculus

Ligands in cell-cell communication lists:
1. Cd40 (Tumor necrosis factor receptor superfamily member 5): listed by Baccin 2020; most lists have ligand and receptor the other way round; membrane ligand; curators' verdict: incorrect
2. Ltbr (Tumor necrosis factor receptor superfamily member 3): listed by Baccin 2020; most lists have ligand and receptor the other way round; membrane ligand; curators' verdict: correct; PMID 8171323

Receptor: Ltb
Protein name: Lymphotoxin-beta